Reaction: Butanoyl-CoA + 2,6-Dichloroindophenol <-> Crotonoyl-CoA + Reduced 2,6-dichlorophenolindophenol (SABIO-RK)

Bos taurus: butyryl-CoA dehydrogenase (EC 1.3.8.1), ACADS (Q3ZBF6). Source: The suicide inactivation of ox liver short-chain acyl-CoA dehydrogenase by propionyl-CoA. Formation of an FAD adduct (PMID 4062874).
  - 2,6-Dichloroindophenol + Butanoyl-CoA => Crotonoyl-CoA + Reduced 2,6-dichlorophenolindophenol; tissue liver; rate law Michaelis-Menten; pH 7.6, 25 °C; Km(Butanoyl-CoA) 2.7e-06 M, concentration(Butanoyl-CoA) 3.3e-05 to 0.0005 M, kcat 2.5 s^-1
  - Butanoyl-CoA + 2,6-Dichloroindophenol => Crotonoyl-CoA + Reduced 2,6-dichlorophenolindophenol; tissue liver; rate const. 0.00165 s^-1, concentration(Enzyme) 3e-06 M, concentration(Butanoyl-CoA) 0.0002 to 0.001 M
  - 2,6-Dichloroindophenol + Butanoyl-CoA => Crotonoyl-CoA + Reduced 2,6-dichlorophenolindophenol; tissue liver; concentration(Enzyme) 3.3e-05 M, rate const. 0.002 s^-1, concentration(Butanoyl-CoA) 0.0002 to 0.001 M